# ywaC

Organism: Bacillus subtilis 168
Source: DBTBS 4.1

Genes
Genes Synonyms Direction Genome position Function COG ID
ywaC ipa-7d - 3949952..3950584 COG2357S

Operon evidence: downstream genes are on the opposite strand
Reference: Cao M, et al. (2002), Presecan E, et al. (1997)

Promoters

Binding factor Regulation Location Absolute position Binding seq.(cis-element) Experimental evidence
SigW Promoter -39:+3 3950621..3950662 ATTCATAGAACCTTGCAGCAGACAGGGACGTCTAGTACATGG Cao M, et al. (2002): ROMA AR RG PE RO

Terminator

Terminator sequence Absolute position Position from stop codon Free energy [kcal/mol] Downstream of
AAAAAGACGGCACCCAAGTGCCGTCTTTTTTTATTTGATA
     >>>>>>>>    <<<<<<<<
3949928..3949947
5..24
-15.7
ywaC
